Pathway: chorismate biosynthesis
Organism: Cytophaga hutchinsonii (strain ATCC 33406 / DSM 1761 / CIP 103989 / NBRC 15051 / NCIMB 9469 / D465)

Class: Metabolic intermediate biosynthesis

Sub-pathway: chorismate from D-erythrose 4-phosphate and phosphoenolpyruvate
Step 7 of 7: Chorismate synthase, gene aroC (CHU_0369), UniProt Q11Y57, EC 4.2.3.5
  5-O-(1-carboxyvinyl)-3-phosphoshikimate = chorismate + phosphate [RHEA:21020]
  Cofactors: FMNH2
  Function: Catalyzes the anti-1,4-elimination of the C-3 phosphate and the C-6 proR hydrogen from 5-enolpyruvylshikimate-3-phosphate (EPSP) to yield chorismate, which is the branch point compound that serves as the starting substrate for the three terminal pathways of aromatic amino acid biosynthesis. This reaction introduces a second double bond into the aromatic ring system.
  Evidence for the pathway: by sequence model
